Automatic matches of the figure's words to Homo sapiens gene names (unchecked): MYD88, IL1B, CGAS, ST2, NLRP6, NLRC4

Caption: Neutrophilic inflammation induced by Natterin requires cGAS/STING/IRF3 via type I IFN receptor. Natterin induces neutrophilic infiltration with cell activation and release of cytosolic molecules, such as DNA, succinate and ROS. cGAS/STING drives IRF3-mediated inflammation dependent on type I IFN receptor. The activation of the STING pathway requires TLR4/TRIF-dependent pathway, essential for the production of type I IFNs, which synergizes with processed IL-33 to coordinate inflammation. Our data clarify that the neutrophilic inflammation induced by Natterin an aerolysin-like toxin is the result of activation of cytosolic DNA sensors pointing to the possibility of new pharmacological tools for its control.
Paper: Natterin-Induced Neutrophilia Is Dependent on cGAS/STING Activation via Type I IFN Signaling Pathway. Carla Lima, et al. Int J Mol Sci. 2022 Apr;23(7):3600. PMC8998820, F4
Pathway figure: Natterin-Induced Neutrophilia Is Dependent on cGAS/STING Activation via Type I IFN Signaling Pathway
